# EBV EBNA3C to p53-mediated transcription
KEGG network element N00263, Homo sapiens
Type: Pathogen

## Definition
EBNA3C -> MDM2 -| TP53 => (CDKN1A,GADD45,BAX,BAK1,DDB2,POLK)

## Steps
(1) EBNA3C (EBNA6) activates MDM2.
(2) MDM2 inhibits TP53.
(3) TP53 induces expression of (CDKN1A,GADD45,BAX,BAK1,DDB2,POLK) (CDKN1A, GADD45A, GADD45B, GADD45G, BAX, BAK1, DDB2, POLK).

## Perturbants
- K19458 (EBNA3C)  EBNA6; EBV nuclear antigen 6

## Genes
- MDM2; MDM2 proto-oncogene (GeneID 4193)
- TP53; tumor protein p53 (GeneID 7157)
- CDKN1A; cyclin dependent kinase inhibitor 1A (GeneID 1026)
- GADD45A; growth arrest and DNA damage inducible alpha (GeneID 1647)
- GADD45B; growth arrest and DNA damage inducible beta (GeneID 4616)
- GADD45G; growth arrest and DNA damage inducible gamma (GeneID 10912)
- BAX; BCL2 associated X, apoptosis regulator (GeneID 581)
- BAK1; BCL2 antagonist/killer 1 (GeneID 578)
- DDB2; damage specific DNA binding protein 2 (GeneID 1643)
- POLK; DNA polymerase kappa (GeneID 51426)

## Network maps
- Epstein-Barr virus (EBV) (nt06165)

## Pathways
- Epstein-Barr virus infection (hsa05169)

## Diseases
- Burkitt lymphoma (H00008)
- Hodgkin lymphoma (H00007)
- Nasopharyngeal cancer (H00054)

## References
- Saha A and Robertson ES. Epstein-Barr virus-associated B-cell lymphomas: pathogenesis and clinical outcomes. Clin Cancer Res 17:3056-63 (2011) doi:10.1158/1078-0432.CCR-10-2578
- Maruo S et al. Epstein-Barr virus nuclear protein 3A domains essential for growth of lymphoblasts: transcriptional regulation through RBP-Jkappa/CBF1 is critical. J Virol 79:10171-9 (2005) doi:10.1128/JVI.79.16.10171-10179.2005
- Tornesello ML et al. Human Oncoviruses and p53 Tumor Suppressor Pathway Deregulation at the Origin of Human Cancers. Cancers (Basel) 10:213 (2018) doi:10.3390/cancers10070213
- Saha A et al. Epstein-Barr virus nuclear antigen 3C augments Mdm2-mediated p53 ubiquitination and degradation by deubiquitinating Mdm2. J Virol 83:4652-69 (2009) doi:10.1128/JVI.02408-08
- Yi F et al. Epstein-Barr virus nuclear antigen 3C targets p53 and modulates its transcriptional and apoptotic activities. Virology 388:236-47 (2009) doi:10.1016/j.virol.2009.03.027
